MNXR201480: reaction in the MetaNetX namespace

Reaction: a 2-acyl-sn-glycero-3-phosphoethanolamine + octadecanoyl-CoA = 1-octadecanoyl-2-acyl-sn-glycero-3-phosphoethanolamine + CoA
Not balanced or not checked.

The same reaction in each source database:
- Rhea 70583: a 2-acyl-sn-glycero-3-phosphoethanolamine + octadecanoyl-CoA = 1-octadecanoyl-2-acyl-sn-glycero-3-phosphoethanolamine + CoA
